HTB2 (SGD:S000000098)
Organism: Saccharomyces cerevisiae S288C
Type: Gene Ontology causal activity model

Annotated activities:
- HTB2 has DNA binding [author statement supported by traceable reference: PMID 2275823]
- HTB2 acts in chromatin organization [author statement supported by traceable reference: PMID 2275823]
Other statements:
- HTB2 (part of nucleosome) [author statement supported by traceable reference: PMID 2275823]